sulfur oxidation IV (intracellular sulfur) (MetaCyc pathway)

9 reactions in ModelSEED biochemistry, ordered through shared intermediates.

1. DsrC-disulfide-form <=> DsrC-sulfur-carrier-proteins
  RXN-11924.c, rxn22235
2. DsrC-sulfur-carrier-proteins + DsrEFH-Persulfides <=> DsrC-persulfides + DsrEFH-Complexes
  RXN-11942.c, rxn22253
3. DsrEFH-Complexes + Perthiols <=> DsrEFH-Persulfides + Thiols
  RXN-11941.c, rxn22252
4. Thiols <=> Perthiols
  RXN-11940.c, rxn22251
5. L-Cysteine-Desulfurases + Perthiols <=> C15812 + Thiols
  unnamed reaction, rxn48102
6. C15812 + DsrC-L-Cysteine <=> DsrC-persulfides + L-Cysteine-Desulfurases
  unnamed reaction, rxn46269
7. 3 H2O + 3 Acceptor + DsrC-persulfides <=> H+ + 3 Donor-H2 + DsrC-L-cysteine-S-sulfate
  unnamed reaction, rxn45719
8. DsrC-L-cysteine-S-sulfate <=> H+ + Sulfite + DsrC-disulfide-form
  unnamed reaction, rxn47227
9. Donor-H2 + DsrC-disulfide-form <=> Acceptor + DsrC-L-Cysteine
  unnamed reaction, rxn46634

Classes: Sulfide Oxidation; Sulfur Oxidation; Sulfur Compound Metabolism; Inorganic Nutrient Metabolism; Degradation/Utilization/Assimilation

Contained in: superpathway of sulfide oxidation (phototrophic sulfur bacteria)